3,19-(2-bromobenzylidene)andrographolide
Homo sapiens, Comparative Toxicogenomics Database, MeSH C000598422

Interactions in context:
- [3,19-(2-bromobenzylidene)andrographolide results in decreased susceptibility to 3,19-(2-bromobenzylidene)andrographolide] which results in decreased expression of ACOX2 mRNA (PMID 34087331)
- [3,19-(2-bromobenzylidene)andrographolide results in decreased susceptibility to 3,19-(2-bromobenzylidene)andrographolide] which results in decreased expression of ACSL5 mRNA (PMID 34087331)
- [3,19-(2-bromobenzylidene)andrographolide results in decreased susceptibility to 3,19-(2-bromobenzylidene)andrographolide] which results in decreased expression of ADGRG6 mRNA (PMID 34087331)
- [3,19-(2-bromobenzylidene)andrographolide results in decreased susceptibility to 3,19-(2-bromobenzylidene)andrographolide] which results in decreased expression of AGPAT5 mRNA (PMID 34087331)
- [3,19-(2-bromobenzylidene)andrographolide results in decreased susceptibility to 3,19-(2-bromobenzylidene)andrographolide] which results in increased expression of ALDH3A1 mRNA (PMID 34087331)
- [3,19-(2-bromobenzylidene)andrographolide results in decreased susceptibility to 3,19-(2-bromobenzylidene)andrographolide] which results in increased expression of ANGPTL4 mRNA (PMID 34087331)
- [3,19-(2-bromobenzylidene)andrographolide results in decreased susceptibility to 3,19-(2-bromobenzylidene)andrographolide] which results in decreased expression of BMP4 mRNA (PMID 34087331)
- [3,19-(2-bromobenzylidene)andrographolide results in decreased susceptibility to 3,19-(2-bromobenzylidene)andrographolide] which results in increased expression of BST2 mRNA (PMID 34087331)
- [3,19-(2-bromobenzylidene)andrographolide results in decreased susceptibility to 3,19-(2-bromobenzylidene)andrographolide] which results in increased expression of CDX2 mRNA (PMID 34087331)
- [3,19-(2-bromobenzylidene)andrographolide results in decreased susceptibility to 3,19-(2-bromobenzylidene)andrographolide] which results in increased expression of CEACAM1 mRNA (PMID 34087331)
- [3,19-(2-bromobenzylidene)andrographolide results in decreased susceptibility to 3,19-(2-bromobenzylidene)andrographolide] which results in increased expression of CEMIP mRNA (PMID 34087331)
- [3,19-(2-bromobenzylidene)andrographolide results in decreased susceptibility to 3,19-(2-bromobenzylidene)andrographolide] which results in decreased expression of CKMT1A mRNA (PMID 34087331)
- [3,19-(2-bromobenzylidene)andrographolide results in decreased susceptibility to 3,19-(2-bromobenzylidene)andrographolide] which results in decreased expression of CKMT1B mRNA (PMID 34087331)
- [3,19-(2-bromobenzylidene)andrographolide results in decreased susceptibility to 3,19-(2-bromobenzylidene)andrographolide] which results in decreased expression of CYP24A1 mRNA (PMID 34087331)
- [3,19-(2-bromobenzylidene)andrographolide results in decreased susceptibility to 3,19-(2-bromobenzylidene)andrographolide] which results in increased expression of CYP2J2 mRNA (PMID 34087331)
- [3,19-(2-bromobenzylidene)andrographolide results in decreased susceptibility to 3,19-(2-bromobenzylidene)andrographolide] which results in decreased expression of DHRS2 mRNA (PMID 34087331)
- [3,19-(2-bromobenzylidene)andrographolide results in decreased susceptibility to 3,19-(2-bromobenzylidene)andrographolide] which results in decreased expression of DKK1 mRNA (PMID 34087331)
- [3,19-(2-bromobenzylidene)andrographolide results in decreased susceptibility to 3,19-(2-bromobenzylidene)andrographolide] which results in increased expression of EDAR mRNA (PMID 34087331)
- [3,19-(2-bromobenzylidene)andrographolide results in decreased susceptibility to 3,19-(2-bromobenzylidene)andrographolide] which results in increased expression of EHF mRNA (PMID 34087331)
- [3,19-(2-bromobenzylidene)andrographolide results in decreased susceptibility to 3,19-(2-bromobenzylidene)andrographolide] which results in increased expression of EMP1 mRNA (PMID 34087331)
- [3,19-(2-bromobenzylidene)andrographolide results in decreased susceptibility to 3,19-(2-bromobenzylidene)andrographolide] which results in decreased expression of ENC1 mRNA (PMID 34087331)
- [3,19-(2-bromobenzylidene)andrographolide results in decreased susceptibility to 3,19-(2-bromobenzylidene)andrographolide] which results in increased expression of ERO1L mRNA (PMID 34087331)
- [3,19-(2-bromobenzylidene)andrographolide results in decreased susceptibility to 3,19-(2-bromobenzylidene)andrographolide] which results in increased expression of FGF19 mRNA (PMID 34087331)
- [3,19-(2-bromobenzylidene)andrographolide results in decreased susceptibility to 3,19-(2-bromobenzylidene)andrographolide] which results in increased expression of FUT3 mRNA (PMID 34087331)
- [3,19-(2-bromobenzylidene)andrographolide results in decreased susceptibility to 3,19-(2-bromobenzylidene)andrographolide] which results in increased expression of GCNT3 mRNA (PMID 34087331)
- [3,19-(2-bromobenzylidene)andrographolide results in decreased susceptibility to 3,19-(2-bromobenzylidene)andrographolide] which results in increased expression of GDF15 mRNA (PMID 34087331)
- [3,19-(2-bromobenzylidene)andrographolide results in decreased susceptibility to 3,19-(2-bromobenzylidene)andrographolide] which results in increased expression of GPRC5A mRNA (PMID 34087331)
- [3,19-(2-bromobenzylidene)andrographolide results in decreased susceptibility to 3,19-(2-bromobenzylidene)andrographolide] which results in increased expression of HBE1 mRNA (PMID 34087331)
- [3,19-(2-bromobenzylidene)andrographolide results in decreased susceptibility to 3,19-(2-bromobenzylidene)andrographolide] which results in increased expression of HOXB8 mRNA (PMID 34087331)
- [3,19-(2-bromobenzylidene)andrographolide results in decreased susceptibility to 3,19-(2-bromobenzylidene)andrographolide] which results in decreased expression of IAH1 mRNA (PMID 34087331)
- [3,19-(2-bromobenzylidene)andrographolide results in decreased susceptibility to 3,19-(2-bromobenzylidene)andrographolide] which results in increased expression of IFI27 mRNA (PMID 34087331)
- [3,19-(2-bromobenzylidene)andrographolide results in decreased susceptibility to 3,19-(2-bromobenzylidene)andrographolide] which results in increased expression of IFI6 mRNA (PMID 34087331)
- [3,19-(2-bromobenzylidene)andrographolide results in decreased susceptibility to 3,19-(2-bromobenzylidene)andrographolide] which results in increased expression of IFITM1 mRNA (PMID 34087331)
- [3,19-(2-bromobenzylidene)andrographolide results in decreased susceptibility to 3,19-(2-bromobenzylidene)andrographolide] which results in increased expression of IGFBP6 mRNA (PMID 34087331)
- [3,19-(2-bromobenzylidene)andrographolide results in decreased susceptibility to 3,19-(2-bromobenzylidene)andrographolide] which results in decreased expression of KITLG mRNA (PMID 34087331)
- [3,19-(2-bromobenzylidene)andrographolide results in decreased susceptibility to 3,19-(2-bromobenzylidene)andrographolide] which results in increased expression of KLK5 mRNA (PMID 34087331)
- [3,19-(2-bromobenzylidene)andrographolide results in decreased susceptibility to 3,19-(2-bromobenzylidene)andrographolide] which results in increased expression of KRT7 mRNA (PMID 34087331)
- [3,19-(2-bromobenzylidene)andrographolide results in decreased susceptibility to 3,19-(2-bromobenzylidene)andrographolide] which results in increased expression of LCN2 mRNA (PMID 34087331)
- [3,19-(2-bromobenzylidene)andrographolide results in decreased susceptibility to 3,19-(2-bromobenzylidene)andrographolide] which results in decreased expression of MIR100HG mRNA (PMID 34087331)
- [3,19-(2-bromobenzylidene)andrographolide results in decreased susceptibility to 3,19-(2-bromobenzylidene)andrographolide] which results in increased expression of MSLN mRNA (PMID 34087331)
- [3,19-(2-bromobenzylidene)andrographolide results in decreased susceptibility to 3,19-(2-bromobenzylidene)andrographolide] which results in decreased expression of MT1A mRNA (PMID 34087331)
- [3,19-(2-bromobenzylidene)andrographolide results in decreased susceptibility to 3,19-(2-bromobenzylidene)andrographolide] which results in decreased expression of MT1E mRNA (PMID 34087331)
- [3,19-(2-bromobenzylidene)andrographolide results in decreased susceptibility to 3,19-(2-bromobenzylidene)andrographolide] which results in decreased expression of MT1IP mRNA (PMID 34087331)
- [3,19-(2-bromobenzylidene)andrographolide results in decreased susceptibility to 3,19-(2-bromobenzylidene)andrographolide] which results in decreased expression of MT1P3 mRNA (PMID 34087331)
- [3,19-(2-bromobenzylidene)andrographolide results in decreased susceptibility to 3,19-(2-bromobenzylidene)andrographolide] which results in decreased expression of MT2A mRNA (PMID 34087331)
- [3,19-(2-bromobenzylidene)andrographolide results in decreased susceptibility to 3,19-(2-bromobenzylidene)andrographolide] which results in increased expression of MUC13 mRNA (PMID 34087331)
- [3,19-(2-bromobenzylidene)andrographolide results in decreased susceptibility to 3,19-(2-bromobenzylidene)andrographolide] which results in increased expression of NDRG1 mRNA (PMID 34087331)
- [3,19-(2-bromobenzylidene)andrographolide results in decreased susceptibility to 3,19-(2-bromobenzylidene)andrographolide] which results in increased expression of NQO1 mRNA (PMID 34087331)
- [3,19-(2-bromobenzylidene)andrographolide results in decreased susceptibility to 3,19-(2-bromobenzylidene)andrographolide] which results in increased expression of OR51B4 mRNA (PMID 34087331)
- [3,19-(2-bromobenzylidene)andrographolide results in decreased susceptibility to 3,19-(2-bromobenzylidene)andrographolide] which results in increased expression of PLAAT3 mRNA (PMID 34087331)
- [3,19-(2-bromobenzylidene)andrographolide results in decreased susceptibility to 3,19-(2-bromobenzylidene)andrographolide] which results in increased expression of PLAC8 mRNA (PMID 34087331)
- [3,19-(2-bromobenzylidene)andrographolide results in decreased susceptibility to 3,19-(2-bromobenzylidene)andrographolide] which results in increased expression of PPT1 mRNA (PMID 34087331)
- [3,19-(2-bromobenzylidene)andrographolide results in decreased susceptibility to 3,19-(2-bromobenzylidene)andrographolide] which results in increased expression of PRR15L mRNA (PMID 34087331)
- [3,19-(2-bromobenzylidene)andrographolide results in decreased susceptibility to 3,19-(2-bromobenzylidene)andrographolide] which results in increased expression of PRSS3 mRNA (PMID 34087331)
- [3,19-(2-bromobenzylidene)andrographolide results in decreased susceptibility to 3,19-(2-bromobenzylidene)andrographolide] which results in decreased expression of PVRL3 mRNA (PMID 34087331)
- [3,19-(2-bromobenzylidene)andrographolide results in decreased susceptibility to 3,19-(2-bromobenzylidene)andrographolide] which results in decreased expression of RAB34 mRNA (PMID 34087331)
- [3,19-(2-bromobenzylidene)andrographolide results in decreased susceptibility to 3,19-(2-bromobenzylidene)andrographolide] which results in increased expression of S100P mRNA (PMID 34087331)
- [3,19-(2-bromobenzylidene)andrographolide results in decreased susceptibility to 3,19-(2-bromobenzylidene)andrographolide] which results in increased expression of SCNN1A mRNA (PMID 34087331)
- [3,19-(2-bromobenzylidene)andrographolide results in decreased susceptibility to 3,19-(2-bromobenzylidene)andrographolide] which results in increased expression of SEC31A mRNA (PMID 34087331)
- [3,19-(2-bromobenzylidene)andrographolide results in decreased susceptibility to 3,19-(2-bromobenzylidene)andrographolide] which results in increased expression of SERINC2 mRNA (PMID 34087331)
- [3,19-(2-bromobenzylidene)andrographolide results in decreased susceptibility to 3,19-(2-bromobenzylidene)andrographolide] which results in increased expression of SERPINB1 mRNA (PMID 34087331)
- [3,19-(2-bromobenzylidene)andrographolide results in decreased susceptibility to 3,19-(2-bromobenzylidene)andrographolide] which results in increased expression of SH3BP4 mRNA (PMID 34087331)
- [3,19-(2-bromobenzylidene)andrographolide results in decreased susceptibility to 3,19-(2-bromobenzylidene)andrographolide] which results in increased expression of SLC2A3 mRNA (PMID 34087331)
- [3,19-(2-bromobenzylidene)andrographolide results in decreased susceptibility to 3,19-(2-bromobenzylidene)andrographolide] which results in decreased expression of SNAR-A1 mRNA (PMID 34087331)
- [3,19-(2-bromobenzylidene)andrographolide results in decreased susceptibility to 3,19-(2-bromobenzylidene)andrographolide] which results in increased expression of SNTB1 mRNA (PMID 34087331)
- [3,19-(2-bromobenzylidene)andrographolide results in decreased susceptibility to 3,19-(2-bromobenzylidene)andrographolide] which results in decreased expression of SPARC mRNA (PMID 34087331)
- [3,19-(2-bromobenzylidene)andrographolide results in decreased susceptibility to 3,19-(2-bromobenzylidene)andrographolide] which results in decreased expression of SPRY2 mRNA (PMID 34087331)
- [3,19-(2-bromobenzylidene)andrographolide results in decreased susceptibility to 3,19-(2-bromobenzylidene)andrographolide] which results in increased expression of TACSTD2 mRNA (PMID 34087331)
- [3,19-(2-bromobenzylidene)andrographolide results in decreased susceptibility to 3,19-(2-bromobenzylidene)andrographolide] which results in decreased expression of TNFRSF6B mRNA (PMID 34087331)
- [3,19-(2-bromobenzylidene)andrographolide results in decreased susceptibility to 3,19-(2-bromobenzylidene)andrographolide] which results in increased expression of TRIM2 mRNA (PMID 34087331)
- [3,19-(2-bromobenzylidene)andrographolide results in decreased susceptibility to 3,19-(2-bromobenzylidene)andrographolide] which results in increased expression of TSPAN8 mRNA (PMID 34087331)
- [3,19-(2-bromobenzylidene)andrographolide results in decreased susceptibility to 3,19-(2-bromobenzylidene)andrographolide] which results in increased expression of VSNL1 mRNA (PMID 34087331)
- [3,19-(2-bromobenzylidene)andrographolide results in decreased susceptibility to 3,19-(2-bromobenzylidene)andrographolide] which results in decreased expression of ZCCHC12 mRNA (PMID 34087331)

Effects on cell and tissue processes:
- [3,19-(2-bromobenzylidene)andrographolide results in decreased susceptibility to 3,19-(2-bromobenzylidene)andrographolide] which results in increased cell aggregation, in HCT116 Cells (PMID 34087331)
- [3,19-(2-bromobenzylidene)andrographolide results in decreased susceptibility to 3,19-(2-bromobenzylidene)andrographolide] inhibits the reaction [3,19-(2-bromobenzylidene)andrographolide results in increased negative regulation of cell population proliferation], in HCT116 Cells (PMID 34087331)
- [3,19-(2-bromobenzylidene)andrographolide results in decreased susceptibility to 3,19-(2-bromobenzylidene)andrographolide] inhibits the reaction [3,19-(2-bromobenzylidene)andrographolide results in increased negative regulation of cell population proliferation], in PC-3 Cells (PMID 34087331)
- [3,19-(2-bromobenzylidene)andrographolide results in decreased susceptibility to 3,19-(2-bromobenzylidene)andrographolide] inhibits the reaction [andrographolide results in increased negative regulation of cell population proliferation], in HCT116 Cells (PMID 34087331)
- [3,19-(2-bromobenzylidene)andrographolide results in decreased susceptibility to 3,19-(2-bromobenzylidene)andrographolide] inhibits the reaction [andrographolide results in increased negative regulation of cell population proliferation], in PC-3 Cells (PMID 34087331)
- 3,19-(2-bromobenzylidene)andrographolide results in increased negative regulation of cell population proliferation, in HCT116 Cells (PMID 34087331)
- 3,19-(2-bromobenzylidene)andrographolide results in increased negative regulation of cell population proliferation, in PC-3 Cells (PMID 34087331)
- [3,19-(2-bromobenzylidene)andrographolide results in decreased susceptibility to 3,19-(2-bromobenzylidene)andrographolide] which results in increased negative regulation of mitotic cell cycle, in HCT116 Cells (PMID 34087331)
- 3,19-(2-bromobenzylidene)andrographolide results in increased negative regulation of response to drug, in HCT116 Cells (PMID 34087331)
- [3,19-(2-bromobenzylidene)andrographolide results in increased negative regulation of response to drug] which results in decreased susceptibility to 3,19-(2-bromobenzylidene)andrographolide, in HCT116 Cells (PMID 34087331)
- [3,19-(2-bromobenzylidene)andrographolide results in increased negative regulation of response to drug] which results in decreased susceptibility to andrographolide, in HCT116 Cells (PMID 34087331)
- [3,19-(2-bromobenzylidene)andrographolide results in decreased susceptibility to 3,19-(2-bromobenzylidene)andrographolide] which affects regulation of cell shape, in HCT116 Cells (PMID 34087331)
